MNXR148835: biotin:apo-[3-methylcrotonoyl-CoA:carbon-dioxide ligase (ADP-forming)] ligase (AMP-forming)

Reaction: (2S)-6-Amino-2-[(E)-(hydroxymethylene)amino]hexanimidic acid + biotin + ATP = diphosphate + AMP + [3-Methylcrotonoyl-CoA:carbon-dioxide ligase (ADP-forming)]
Not balanced or not checked.
Compounds:
- (2S)-6-Amino-2-[(E)-(hydroxymethylene)amino]hexanimidic acid (MNXM114401; chebi:176719), C7H15N3O2, charge 0, SMILES NCCCC[C@H](NC=O)C(N)=O
- biotin (MNXM304; chebi:57586), C10H15N2O3S, charge -1, SMILES O=C([O-])CCCC[C@@H]1SC[C@@H]2NC(=O)N[C@@H]21
- ATP (MNXM3; chebi:30616), C10H12N5O13P3, charge -4, SMILES NC1=NC=NC2=C1N=CN2[C@@H]1O[C@H](COP(=O)([O-])OP(=O)([O-])OP(=O)([O-])[O-])[C@@H](O)[C@H]1O
- diphosphate (MNXM11; chebi:33019), HO7P2, charge -3, SMILES [H]OP(=O)([O-])OP(=O)([O-])[O-]
- AMP (MNXM728294; chebi:456215), C10H12N5O7P, charge -2, SMILES NC1=NC=NC2=C1N=CN2[C@@H]1O[C@H](COP(=O)([O-])[O-])[C@@H](O)[C@H]1O
- [3-Methylcrotonoyl-CoA:carbon-dioxide ligase (ADP-forming)] (MNXM96159; keggC:C04801), C17H27N5O4S*2, charge 0, SMILES [*]NC(=O)[C@H](CCCCNC(=O)CCCC[C@@H]1SCC2NC(=O)NC21)NC([*])=O
EC numbers: 6.3.4.11 (biotin--[methylcrotonoyl-CoA-carboxylase] ligase)

The same reaction in each source database:
- KEGG R04604 (biotin:apo-[3-methylcrotonoyl-CoA:carbon-dioxide ligase (ADP-forming)] ligase (AMP-forming)): ATP + Biotin + Apo-[3-methylcrotonoyl-CoA:carbon-dioxide ligase (ADP-forming)] <=> AMP + Diphosphate + [3-Methylcrotonoyl-CoA:carbon-dioxide ligase (ADP-forming)]
- ModelSEED rxn06742 (Biotin:apo-[3-methylcrotonoyl-CoA:carbon-dioxide ligase (ADP-forming)] ligase (AMP-forming); (ADP-forming)] ligase (AMP-forming); Biotin:apo-[3-methylcrotonoyl-CoA:carbon-dioxide ligase; R04604; beta-methylcrotonyl coenzyme A holocarboxylase synthetase; biotin-[methylcrotonoyl-CoA-carboxylase] ligase; biotin-[methylcrotonoyl-CoA-carboxylase] synthetase; biotin-beta-methylcrotonyl coenzyme A carboxylase synthetase; biotin:apo-[3-methylcrotonoyl-CoA:carbon-dioxide ligase (ADP-forming)] ligase (AMP-forming); holocarboxylase-synthetase): ATP + BIOT + Apo-[methylcrotonoyl-CoA-carboxylase] = PPi + AMP + 2 H+ + Holo-[methylcrotonoyl-CoA-carboxylase]
- ModelSEED rxn19009 (biotin-[methylcrotonoyl-CoA-carboxylase] ligase; (ADP-forming)] ligase (AMP-forming); 6.3.4.11-RXN.d; Biotin:apo-[3-methylcrotonoyl-CoA:carbon-dioxide ligase; Biotin:apo-[3-methylcrotonoyl-CoA:carbon-dioxide ligase (ADP-forming)] ligase (AMP-forming); beta-methylcrotonyl coenzyme A holocarboxylase synthetase; biotin-[methylcrotonoyl-CoA-carboxylase] synthetase; biotin-beta-methylcrotonyl coenzyme A carboxylase synthetase; biotin:apo-[3-methylcrotonoyl-CoA:carbon-dioxide ligase (ADP-forming)] ligase (AMP-forming); holocarboxylase-synthetase): ATP + BIOT + Apo-[methylcrotonoyl-CoA-carboxylase] = PPi + AMP + 2 H+ + Holo-[methylcrotonoyl-CoA-carboxylase]
